# COL3A1
Organism: Homo sapiens

Complexes listed under this subunit:
1. COL3A1 x3, SPARC [PDB; PDB:2v53]
2. COL3A1 x3, PCOLCE [PDB; PDB:6fzw, PDB:6fzv]
3. Collagen type III trimer: COL3A1 x3 [ComplexPortal, PDB; PMID 17876790, 14755292, 1916105; PDB:4aej, PDB:4ak3, PDB:7xan, PDB:7wws, PDB:7wwr, PDB:4gyx, PDB:4ae2, PDB:3dmw]